L-lysine-lactamase
Rhea reaction RHEA:21388

Enzyme classification: EC 3.5.2.11, L-lysine-lactamase
Equation: L-2-aminohexano-6-lactam + H2O = L-lysine
Left side:
- L-2-aminohexano-6-lactam [L-2-ammoniohexano-6-lactam]: CHEBI:58113; formula C6H13N2O, charge 1; SMILES [NH3+][C@H]1CCCCNC1=O
- H2O [water]: CHEBI:15377; formula H2O, charge 0; SMILES O
Right side:
- L-lysine [L-lysinium(1+)]: CHEBI:32551; formula C6H15N2O2, charge 1; SMILES [NH3+]CCCC[C@H]([NH3+])C(=O)[O-]
Reaction SMILES (left to right): [NH3+][C@H]1CCCCNC1=O.[H]O[H]>>[NH3+]CCCC[C@H]([NH3+])C(=O)[O-]
Status: approved, chemically balanced.
Gene Ontology function: GO:0050028 L-lysine-lactamase activity
Cross-references: MetaCyc L-LYSINE-LACTAMASE-RXN; KEGG R00463
Comment: Published in: Shvyadas, V.K., Galaev, I.Yu. and Kozlova, E.V. Preparation and characterization of L-alpha-aminocaprolactam hydrolase from cells of Cryptococcus laurentii. Biochemistry (Moscow) 49 (1984) 1268–1273.

Literature: PMID:26602
